Ipo7: innate immunity interactions
Curated in InnateDB. Organism: Mus musculus.

Eed interacts with Ipo7 (physical association). coimmunoprecipitation, stem cell, embryo, PMID 24457600; affinity chromatography technology, PMID 24457600